Level of organisation: Cellular
Cell type: neural cell
Organ: brain
Upstream events: Increase, Oxidative Stress
Downstream events: Increase, Cell injury/death

Name: Glutamate dyshomeostasis
Key event 1488, AOP-Wiki

Part of:
- Binding of electrophilic chemicals to SH(thiol)-group of proteins and /or to seleno-proteins involved in protection against oxidative stress during brain development leads to impairment of learning and memory (AOP 17, as key event)

How it works:
Glutamate (Glu) is the major excitatory neurotransmitter in the mammalian central nervous system (CNS), where it plays major roles in multiple aspects, such as development, learning, memory and response to injury (Featherstone, 2010). However, it is well recognized that Glu at high concentrations at the synaptic cleft acts as a toxin, inducing neuronal injury and death (Meldrum, 2000; Ozawa et al., 1998) secondary to activation of glumatergic N-methyl D-aspartate (NMDA) receptors and Ca2+ influx. Glu dyshomeostasis is a consequence of perturbation of astrocyte/neuron interactions and the transport of this amino acid, as will be discussed below.
Astrocytes are critically involved in neuronal function and survival, as they produce neurotrophic factors, such as brain-derived neurotrophic factor (BDNF) and glia-derived neurotrophic factor (GDNF), as well as express two main glutamate transporters responsible for the removal of excessive Glu from the synaptic clefts (Chai et al., 2013; Sheldon et al., 2007). Glutamate is the major excitatory neurotransmitter in the CNS, playing a major role in memory and cognitive function (Platt, 1997), and Glu transporters as such prevent the overstimulation of post-synaptic glutamate receptors that lead to excitotoxic neuronal injury (Sattler et al., 2001; Dobble, 1999). Among the five subtypes of Glu transporters identified, glutamate aspartate transporter (GLAST) and Glu transporter-1 (GLT-1) [excitatory amino acid transporter (EAAT) 1 and 2 in humans, respectively], are predominantly expressed in astrocytes. They are responsible for the uptake of excess glutamate from the extracellular space (Furuta et al., 1997; Lehre et al., 1995; Tanaka, 2000), supported by the fact that knockdown of either GLT-1 or GLAST in mice increases extracellular glutamate levels, leading to excitotoxicity related neurodegeneration and progressive paralysis (Bristol and Rothstein, 1996). In the adult brain, EAAT2 accounts for >90% of extracellular glutamate clearance (Danbolt, 2001; Kim et al., 2011; Rothstein et al., 1995), and genetic deletion of both alleles of GLT-1 in mice leads to the development of lethal seizures (Rothstein et al., 1996). On the other hand, EAAT1-3 play a major role during human brain development, in particular in corticogenesis, where they are expressed in proliferative zones and in radial glia, and alterations of Glu transporters contributes to disorganized cortex seen in migration disorders (Furuta et al., 2005;Regan et al., 2007). Indeed, disruption of glutamate signaling is thought to be part of the etiology underlying some neurodevelopmental disorders such as autism and schizophrenia (Chiocchetti et al., 2014; Schwartz et al., 2012). Genes involved in glutamatergic pathways, affecting receptor signalling, metabolism and transport, were enriched in genetic variants associated with autism spectrum disorders (Chiocchetti et al, 2014).
Extracellular Glu released by neurons is taken up by astrocytes, which is converted into glutamine (Gln) by glutamine synthetase (GS), a thiol-containing enzyme (cf MIE, Binding to SH-/seleno containing proteins). Intercellular compartmentation of Gln and Glu, the so-called Gln/Glu-GABA cycle (GGC), is critical for optimal CNS function.13C NMR studies have demonstrated that the ratio of Gln/Glu is extremely high and increases with brain activity (Shen et al., 1999). Thus the GGC gives rise to the amino acid neurotransmitters Glu and GABA via dynamic astrocyte neuron interactions. Glu released at synaptic terminals is taken up by surrounding astrocytes via GLT-1 and GLAST (Rothstein et al., 1994; 1996). A small proportion of the astrocytic formed Gln via a reaction mediated by GS is transported into the extracellular space by Gln carriers, with a predominant role for System N/A transporter (SNAT3), which belongs to the bidirectional transporter System N (Chaudhry et al., 2002).
In addition to System N, release of Gln from astrocytes is mediated by other transport systems, including Systems L (LAT2) and ASC (ASCT2). Extracellular Gln is taken up into GABAergic and Glu-ergic neurons by the unidirectional System A transporters SNAT1 (Melone et al., 2004) and SNAT2 (Grewal et al., 2009). Once in neurons, Gln is converted to Glu by the mitochondrial enzyme phosphate-activated glutaminase (Kvamme et al., 2001). Additionally, Glu is packaged into synaptic vesicles by the vesicular VGLUT transporter (Bellocchio et al., 1998), released into the extracellular space and taken up by astrocytes where it is converted back to Gln by GS, thus completing the GGC (Fig. 1).
Figure 1: Schematic representation of Glu and Gln transport systems related to the GGC. From Sidorik-Wegrzynowicz and Aschner, 2013)

How it is measured or detected:
L-Glu transporter activities can be quantified by direct or indirect methods:
- Direct quantification, L-Glu transporter activities are determined by the amount of 3H-labeled ligand (L-Glu or D-aspartate) taken up by the cells (Primary mixed astrocyte and neuron cultures [Perez-Dominguez et al., 2014]; primary astrocyte cultures [Matos et al., 2008; Li et al., 2006; Hazell et al., 2003]; Xenopus laevis oocyte overexpressing the L-Glu transporter subtype of interest [Sogaard et al., 2013; Trotti et al., 2001]; transfected HeLa cells [Zhang and Qu, 2012]) or tissues (ex. Hippocampal tissue [Selkirk et al., 2005])
- Indirect quantification, L-Glu transporter activities are determined by the L-Glu residue in the medium or buffer after incubation with cells expressing the different L-Glu transporters (Brison et al., 2014; Xin et al., 2019; Jin et al., 2015; Gu et al., 2014; Abe et alt.2000], .).
- The transport activity of the different L-Glu transporter subtypes should be determined in the presence of the appropriate inhibitors as shown in the table 1. Ex: The glutamate uptake activity via EAAT1 can be determined in the presence of dihydrokainic acid (DHK), a specific inhibitor for GLT-1, as described in Mutkus et al. (2005). Expression level of L-Glu transporter subtypes should be confirmed using Western blotting or immunocytochemistry. It is interesting to note that pure astrocyte culture express only GLAST (EAAT1) (Danbolt et al., 2016); whereas In mixed astrocyte and neuron cultures, GLAST (EAAT1) and GLT-1(EAAT2) are expressed (Danbolt et al., 2016). The expression of GLT1 (EAAT2) is suggested to be induced by soluble factors (Gegelashvili et al., 1997, 2000; Plachez et al., 2000; Martinez-Lozada et al., 2016).
- The L-Glu concentrations in medium or in incubation buffer can be quantified by commercially-available kits quantifying the final products of the redox reaction in which L-Glu is a substrate.
The kits using colorimetric final products (OD=450 nm):
- Glutamate Assay Kit from Abcam (ab83389)
- Glutamate Colorimetric Assay Kit from BioVision (K629)
- Glutamate Assay Kit from Merck (MAK004)
The kit using the bioluminescent metabolite:
- Glutamate-Glo™ Assay from Promega (J7021)
Table 1: Summary based on the reviews of Murphy-Royal et al., 2017 and Pajarillo et al., 2019, with some modification. Concerning the physiological functions of each EAAT subtype, see the review by Danbolt (Danbolt, 2001).
Human | Rodent | Distribution | Non-specific inhibitors | Specific inhibitors
EAAT1 | GLAST | High expression in astrocytes at developmental stage | DL-threo-b-benzyloxyaspartate (TBOA) and its variants (e.g. PMBTBOA and TFB-TBOA) (Bridges et al.,1999; Lebrun et al., 1997; Shimamoto et al., 1998; Shimamoto, 2008) | UCPH101 (Erichsen et al., 2010)
EAAT2 | GLT-1 | Astrocytes (>90% adult CNS L-Glu uptake) Neuronal terminals (hippocampus, cortex, still controversial) | WAY213613 (Dunlop et al., 2005) DHK (Arriza et al., 1994; Bridges et al., 1999
EAAT3 | EAAC1 | Neurons. Especially high in hippocampal neurons. Also function as Cys transporter (Watts et al., 2014) |
EAAT4 | EAAT4 | Purkinje cells in the cerebellum |
EAAT5 | EAAT5 | Retina. Very weak in the CNS |

Taxonomic applicability:
The involvement of glutamate in learning and memory processes is well conserved in all taxa, from invertebrates (ex. Drosophila) to vertebrates (Fagnou and Tuchek, 1995).

References:
Abe K, Abe Y, Saito H. Evaluation of L-glutamate clearance capacity of cultured rat cortical astrocytes. Biol Pharm Bull. 2000 Feb;23(2):204-7.
Arriza JL, Fairman WA, Wadiche JI, Murdoch GH, Kavanaugh MP, Amara SG (1994) Functional comparisons of three glutamate transporter subtypes cloned from human motor cortex. J Neurosci 14(9):5559–5569.
Bellocchio EE, Hu H, Pohorille A, Chan J, Pickel VM, Edwards RH. The localization of the brain-specific inorganic phosphate transporter suggests a specific presynaptic role in glutamatergic transmission. J Neurosci. 1998;18:8648–59.
Bridges RJ, Kavanaugh MP, Chamberlin AR. A pharmacological review of competitive inhibitors and substrates of high-affinity, sodium-dependent glutamate transport in the central nervous system. 1999; Curr. Pharm. Des. 5, 363e379.
Brison E, Jacomy H, Desforges M, Talbot PJ. Novel Treatment with Neuroprotective and Antiviral Properties against a Neuroinvasive Human Respiratory Virus. J Virol. 2014 Feb; 88(3): 1548–1563.
Bristol LA, Rothstein JD. Glutamate transporter gene expression in amyotrophic lateral sclerosis motor cortex. Annals of neurology. 1996;39:676–679.
Chai L, Guo H, Li H, Wang S, Wang YL, Shi F, Hu LM, Liu Y, Adah D. Scutellarin and caffeic acid ester fraction, active components of Dengzhanxixin injection, upregulate neurotrophins synthesis and release in hypoxia/reoxygenation rat astrocytes. Journal of ethnopharmacology. 2013;150:100–107.
Chaudhry FA, Reimer RJ, Edwards RH. The glutamine commute: take the N line and transfer to the A. J Cell Biol. 2002;157:349–55.
Chiocchetti, A. G., H. S. Bour and C. M. Freitag (2014). "Glutamatergic candidate genes in autism spectrum disorder: an overview." J Neural Transm (Vienna) 121(9): 1081-1106.
Danbolt NC. Glutamate uptake. Progress in neurobiology. 2001;65:1–105.
Danbolt NC, Furness DN, Zhou Y. Neuronal vs glial glutamate uptake: Resolving the conundrum. Neurochem Int. 2016 Sep;98:29-45.
Doble A. The role of excitotoxicity in neurodegenerative disease: implications for therapy. Pharmacology & therapeutics. 1999;81:163–221.
Dunlop J, McIlvain HB, Carrick TA, Jow B, Lu Q, Kowal D, Lin S, Greenfield A, Grosanu C, Fan K, Petroski R, Williams J, Foster A, Butera J. Characterization of novel aryl-ether, biaryl, and fluorene aspartic acid and diaminopropionic acid analogs as potent inhibitors of the high-affinity glutamate transporter EAAT2. Mol Pharmacol. 2005 Oct;68(4):974-82.
Erichsen MN, Huynh TH, Abrahamsen B, Bastlund JF, Bundgaard C, Monrad O, Bekker-Jensen A, Nielsen CW, Frydenvang K, Jensen AA, Bunch L. Structure-activity relationship study of first selective inhibitor of excitatory amino acid transporter subtype 1: 2-Amino-4-(4-methoxyphenyl)-7-(naphthalen-1-yl)-5-oxo-5,6,7,8-tetrahydro-4H-chromene-3-carbonitrile (UCPH-101). J Med Chem. 2010 Oct 14;53(19):7180-91.
Fagnou DD, Tuchek JM (1995) The biochemistry of learning and memory. Mol Cell Biochem 149-150:279-86
Featherstone, D. E. (2010). "Intercellular glutamate signaling in the nervous system and beyond." ACS Chem Neurosci 1(1): 4-12.
Furuta A, Rothstein JD, Martin LJ. Glutamate transporter protein subtypes are expressed differentially during rat CNS development. The Journal of neuroscience : the official journal of the Society for Neuroscience. 1997;17:8363–8375.
Furuta, A., S. Takashima, H. Yokoo, J. D. Rothstein, K. Wada and T. Iwaki (2005). "Expression of glutamate transporter subtypes during normal human corticogenesis and type II lissencephaly." Brain Res Dev Brain Res 155(2): 155-164.
Gegelashvili G, Danbolt NC, Schousboe A, Neuronal soluble factors differentially regulate the expression of the GLT1 and GLAST glutamate transporters in cultured astroglia. J. Neurochem. 1997; 69, 2612e2615.
Gegelashvili G, Dehnes Y, Danbolt NC, Schousboe A, The high-affinity glutamate transporters GLT1, GLAST and EAAT4 are regulated via different signalling mechanisms. Neurochem. Int. 2000; 37, 163e170.
Grewal S, Defamie N, Zhang X, et al. SNAT2 amino acid transporter is regulated by amino acids of the SLC6 gamma-aminobutyric acid transporter subfamily in neocortical neurons and may play no role in delivering glutamine for glutamatergic transmission. J Biol Chem. 2009;284:11224–36.
Gu L, Xu H, Wang F, Xu G, Sinha D, Wang J, Xu JY, Tian H, Gao F, Li W, Lu L, Zhang J, Xu GT, Erythropoietin Exerts a Neuroprotective Function Against Glutamate Neurotoxicity in Experimental Diabetic Retina. Invest. Ophthalmol. Vis. Sci., Dec 2014; 55: 8208 - 8222.
Hazell AS, Pannunzio P, Rama Rao KV, Pow DV, Rambaldi A. Thiamine deficiency results in downregulation of the GLAST glutamate transporter in cultured astrocytes. Glia. 2003 Aug;43(2):175-84.
Jin LW, Horiuchi M, Wulff H, Liu XB, Cortopassi GA, Erickson JD, Maezawa I., Rett Syndrome Microglia: A Mechanism for Mitochondrial Dysfunction and Neurotoxicity. J. Neurosci., Feb 2015; 35: 2516 – 2529
Kim K, Lee SG, Kegelman TP, Su ZZ, Das SK, Dash R, Dasgupta S, Barral PM, Hedvat M, Diaz P, Reed JC, Stebbins JL, Pellecchia M, Sarkar D, Fisher PB. Role of excitatory amino acid transporter-2 (EAAT2) and glutamate in neurodegeneration: opportunities for developing novel therapeutics. Journal of cellular physiology. 2011;226:2484–2493.
Kvamme E, Torgner IA, Roberg B. Kinetics and localization of brain phosphate activated glutaminase. J Neurosci Res. 2001;66:951–8.
Lebrun B, Sakaitani M, Shimamoto K, Yasudakamatani Y, Nakajima T, New beta-hydroxyaspartate derivatives are competitive blockers for the bovine glutamate/aspartate transporter. 1997; J. Biol. Chem. 272, 20336e20339.
Lehre KP, Levy LM, Ottersen OP, Storm-Mathisen J, Danbolt NC. Differential expression of two glial glutamate transporters in the rat brain: quantitative and immunocytochemical observations. The Journal of neuroscience : the official journal of the Society for Neuroscience. 1995;15:1835–1853.
Li LB, Toan SV, Zelenaia O, Watson DJ, Wolfe JH, Rothstein JD, Robinson MB. Regulation of astrocytic glutamate transporter expression by Akt: evidence for a selective transcriptional effect on the GLT-1/EAAT2 subtype. J Neurochem. 2006 May;97(3):759-71.
Martinez-Lozada Z, Guillem AM, Robinson MB. Transcriptional Regulation of Glutamate Transporters: From Extracellular Signals to Transcription Factors. Adv Pharmacol. 2016;76:103-45.
Meldrum, B. S. (2000). "Glutamate as a neurotransmitter in the brain: review of physiology and pathology." J Nutr 130(4S Suppl): 1007S-1015S.
Melone M, Quagliano F, Barbaresi P, Varoqui H, Erickson JD, Conti F. Localization of the glutamine transporter SNAT1 in rat cerebral cortex and neighboring structures, with a note on its localization in human cortex. Cereb Cortex. 2004;14:562–74.
Matos M, Augusto E, Oliveira CR, Agostinho P. Amyloid-beta peptide decreases glutamate uptake in cultured astrocytes: involvement of oxidative stress and mitogen-activated protein kinase cascades. Neuroscience. 2008 Oct 28;156(4):898-910.
Murphy-Royal C, Dupuis J, Groc L, Oliet SHR. Astroglial glutamate transporters in the brain: Regulating neurotransmitter homeostasis and synaptic transmission. J Neurosci Res. 2017 Nov;95(11):2140-2151.
Mutkus, L., J. L. Aschner, T. Syversen and M. Aschner (2005). "Methylmercury alters the in vitro uptake of glutamate in GLAST- and GLT-1-transfected mutant CHO-K1 cells." Biol Trace Elem Res 107(3): 231-245.
Ozawa, S., H. Kamiya and K. Tsuzuki (1998). "Glutamate receptors in the mammalian central nervous system." Prog Neurobiol 54(5): 581-618.
Pajarillo E, Rizor A, Lee J, Aschner M, Lee E. The role of astrocytic glutamate transporters GLT-1 and GLAST in neurological disorders: Potential targets for neurotherapeutics. Neuropharmacology. 2019 Mar 6:107559.
Pérez-Domínguez M, Hernández-Benítez R, Peña Segura C, Pasantes-Morales H. Thrombin-facilitated efflux of D-[3H]-aspartate from cultured astrocytes and neurons under hyponatremia and chemical ischemia. Neurochem Res. 2014 Jul;39(7):1219-31.
Plachez C, Danbolt NC, Recasens M. Transient expression of the glial glutamate transporters GLAST and GLT in hippocampal neurons in primary culture. 2000; J. Neurosci. Res. 59, 587e593.
Platt SR. The role of glutamate in central nervous system health and disease--a review. Veterinary journal (London, England : 1997) 2007;173:278–286.
Regan MR, Huang YH, Kim YS, Dykes-Hoberg MI, Jin L, Watkins AM, Bergles DE, Rothstein JD. Variations in promoter activity reveal a differential expression and physiology of glutamate transporters by glia in the developing and mature CNS. The Journal of neuroscience : the official journal of the Society for Neuroscience. 2007;27:6607–6619.
Rothstein JD, Martin L, Levey AI, et al. Localization of neuronal and glial glutamate transporters. Neuron. 1994;13:713–25.
Rothstein JD, Van Kammen M, Levey AI, Martin LJ, Kuncl RW. Selective loss of glial glutamate transporter GLT-1 in amyotrophic lateral sclerosis. Annals of neurology. 1995;38:73–84.
Rothstein JD, Dykes-Hoberg M, Pardo CA, Bristol LA, Jin L, Kuncl RW, Kanai Y, Hediger MA, Wang Y, Schielke JP, Welty DF. Knockout of glutamate transporters reveals a major role for astroglial transport in excitotoxicity and clearance of glutamate. Neuron. 1996;16:675–686.
Sattler R, Tymianski M. Molecular mechanisms of glutamate receptor-mediated excitotoxic neuronal cell death. Molecular neurobiology. 2001;24:107–129.
Schwartz, C. E. and G. Neri (2012). "Autism and intellectual disability: two sides of the same coin." Am J Med Genet C Semin Med Genet 160C(2): 89-90.
Selkirk JV, Nottebaum LM, Vana AM, Verge GM, Mackay KB, Stiefel TH, Naeve GS, Pomeroy JE, Petroski RE, Moyer J, Dunlop J, Foster AC. Role of the GLT-1 subtype of glutamate transporter in glutamate homeostasis: the GLT-1-preferring inhibitor WAY-855 produces marginal neurotoxicity in the rat hippocampus. Eur J Neurosci. 2005 Jun;21(12):3217-28.
Sheldon AL, Robinson MB. The role of glutamate transporters in neurodegenerative diseases and potential opportunities for intervention. Neurochemistry international. 2007;51:333–355.
Shen J, Petersen KF, Behar KL, et al. Determination of the rate of the glutamate/glutamine cycle in the human brain by in vivo 13C NMR. Proc Natl Acad Sci U S A. 1999;96:8235–40.
Shimamoto K, Lebrun B, Yasudakamatani Y., Sakaitani M, Shigeri Y, Yumoto N, Nakajima T. DL-threo-beta-benzyloxyaspartate, a potent blocker of excitatory amino acid transporters. 1998; Mol. Pharmacol. 53, 195e201.
Shimamoto K. Glutamate transporter blockers for elucidation of the function of excitatory neurotransmission systems, 2008; Chem Rec. 8, 182e199.
Sidoryk-Wegrzynowicz M1, Aschner M. Manganese toxicity in the central nervous system: the glutamine/glutamate-γ-aminobutyric acid cycle. J Intern Med. 2013 May;273(5):466-77. doi: 10.1111/joim.12040.
Sogaard R, Borre L, Braunstein TH, Madsen KL, MacAulay N. Functional modulation of the glutamate transporter variant GLT1b by the PDZ domain protein PICK1. J Biol Chem. 2013 Jul 12;288(28):20195-207.
Tanaka K. Functions of glutamate transporters in the brain. Neuroscience research. 2000;37:15–19.
Trotti D, Peng JB, Dunlop J, Hediger MA. Inhibition of the glutamate transporter EAAC1 expressed in Xenopus oocytes by phorbol esters. Brain Res. 2001 Sep 28;914(1-2):196-203.
Watts SD, Torres-Salazar D, Divito CB, Amara SG, Cysteine transport
through excitatory amino acid transporter 3 (EAAT3). PLoS One 2014; 9 e109245.
Xin W, Oligodendrocytes Support Neuronal Glutamatergic Transmission via Expression of Glutamine Synthetase. Cell Rep., May 2019; 31116973.
Zhang X, Qu S. The Accessibility in the External Part of the TM5 of the Glutamate Transporter EAAT1 Is Conformationally Sensitive during the Transport Cycle. PLoS One. 2012; 7(1): e30961.